Organism: Homo sapiens

Regulation collected from pathway and interaction resources:
1. DCLK1 (Serine/threonine-protein kinase DCLK1) activates [this gene product] [SIGNOR; PMID 32756469]
2. AR (Androgen receptor) regulates transcription of [this gene product] [HTRIdb; PMID 20610535]
3. FOXP3 (Forkhead box protein P3) regulates transcription of [this gene product] [HTRIdb; PMID 20554955]
4. SOX17 (Transcription factor SOX-17) represses transcription of [this gene product] [ExTRI, NTNU.Curated, TRRUST, DoRothEA confidence D; PMID 24407731]
5. hsa-miR-338 targets the mRNA of [this gene product] [miRTarBase; PMID 25945841, 26936749, 27694002]
6. hsa-miR-200a-3p targets the mRNA of [this gene product] [miRTarBase; PMID 25482402]
7. hsa-miR-877 targets the mRNA of [this gene product] [miRTarBase; PMID 31602243]
8. Phosphorylation at Tyr673 by MAP2K1 [PhosphoSite]
9. Phosphorylation at Tyr695 by MAP2K1 [PhosphoSite]
10. Phosphorylation at Tyr793 by MAP2K1 [PhosphoSite]

Intercellular roles and location: intracellular, ligand

Target: MACC1
Identifier: Q6ZN28
Protein name: Metastasis-associated in colon cancer protein 1